ferroheme o:acceptor C-81-oxidoreductase (heme a-forming)
KEGG reaction R07412

[Equation]
Heme O + H2O + 2 Acceptor <=> Heme A + 2 Reduced acceptor

[Compounds]
- H2O (C00001, H2O)
- Acceptor (C00028)
- Reduced acceptor (C00030)
- Heme A (C15670, C49H56FeN4O6)
- Heme O (C15672, C49H58FeN4O5)

[Substrate-product pairs]
- Heme A / Heme O (RC00769)

[Pathways]
- Porphyrin metabolism (map00860)
- Metabolic pathways (map01100)
- Biosynthesis of secondary metabolites (map01110)
- Biosynthesis of cofactors (map01240)

[Enzymes]
- heme a synthase (EC 1.17.99.9)

[Orthologs]
- heme a synthase (COX15, ctaA, K02259): human COX15; budding yeast COX15; Arabidopsis COX15

[Comment]
- three-step reaction (see R12681+R12682+R12683)
